RHEA:35811: pterocarpan synthase

Enzyme classification: EC 4.2.1.139, pterocarpan synthase
Equation: (3R,4R)-7,2'-dihydroxy-4'-methoxyisoflavanol = (-)-medicarpin + H2O
Left side:
- (3R,4R)-7,2'-dihydroxy-4'-methoxyisoflavanol: CHEBI:72646; formula C16H16O5, charge 0; SMILES COc1ccc([C@@H]2COc3cc(O)ccc3[C@@H]2O)c(O)c1
Right side:
- (-)-medicarpin [(−)-medicarpin]: CHEBI:100; formula C16H14O4, charge 0; SMILES COc1ccc2c(c1)O[C@H]1c3ccc(O)cc3OC[C@@H]21
- H2O [water]: CHEBI:15377; formula H2O, charge 0; SMILES O
Reaction SMILES (left to right): COC1=CC=C([C@@H]2COC3=CC(O)=CC=C3[C@@H]2O)C(O)=C1>>[H][C@@]12COC3=C(C=CC(O)=C3)[C@]1([H])OC1=CC(OC)=CC=C12.[H]O[H]
Status: approved, chemically balanced.
Gene Ontology function: GO:0140859 pterocarpan synthase activity
Cross-references: MetaCyc RXN-3602; KEGG R07738
Specific form of: medicarpin + H2O = 4'-methoxyisoflavan-2',4,7-triol (RHEA:35407)

Enzymes curated in Swiss-Prot (2 proteins, 2 organisms):
- Glycine max (Soybean) (Glycine hispida): PTS1, Pterocarpan synthase 1 (I1JNN8; physiological direction left-to-right; experimental; PMID:28394400)
- Glycyrrhiza echinata (Licorice): PTS1, Pterocarpan synthase 1 (A0A1V1FH01; physiological direction left-to-right; experimental; PMID:28394400)

Literature: PMID:7805842, PMID:8071365, PMID:28394400
